Mupirocin
Homo sapiens, Comparative Toxicogenomics Database, MeSH D016712

Effects on cell and tissue processes:
- [aristolochic acid I affects cellular metabolic process] which results in increased abundance of Mupirocin, in Kidney, Cell Line (PMID 33212167)
